Organism: Homo sapiens

Steps in order:

Step 1: Association of Nek2A with MCC:APC/C
Reaction: MCC:APC/C complex + NEK2 => Nek2A:MCC:APC/C complex
Location: cytosol
Nek2A does not appear to be recruited to the APC/C by Cdc20 but rather binds directly to the APC/C in an interaction involving the NEK2A C-terminal methionine–arginine (MR) dipeptide tail (Hayes et al., 2006).
Where:
  MCC:APC/C complex = complex of phosphorylated anaphase promoting complex (APC/C), hBUBR1:hBUB3:MAD2*:CDC20 complex
  phosphorylated anaphase promoting complex (APC/C) = complex of UBE2C, UBE2S, ANAPC4, ANAPC10, ANAPC16, CDC16, UBE2D1, ANAPC15, ANAPC2, ANAPC1, UBE2E1, ANAPC7, CDC27, CDC23, Cdc26, ANAPC11, ANAPC5
  hBUBR1:hBUB3:MAD2*:CDC20 complex = complex of CDC20, BUB1B, BUB3, Activated MAD2L1
  Nek2A:MCC:APC/C complex = complex of MCC:APC/C complex, NEK2
Evidence (PubMed): 16648845, 11742988
Follows, from another pathway: Binding of the MCC complex to the APC/C complex
Leads to: step 2

Step 2: Multiubiquitination of Nek2A
Reaction: Nek2A:MCC:APC/C complex + 3 ubiquitin => Multiubiquitinated Nek2A
Location: cytosol
Enzyme or catalyst: Nek2A:MCC:APC/C complex, ubiquitin-protein transferase activity (active unit: phosphorylated anaphase promoting complex (APC/C)) (EC 6.3.2.19)
Nek2A is ubiquitinated by the APC/C-Cdc20 ubiquitin ligase.
Where:
  ubiquitin = any of RPS27A(1-76), UBA52(1-76), UBB(1-76), UBB(77-152), UBB(153-228), UBC(1-76), UBC(77-152), UBC(153-228), UBC(229-304), UBC(305-380), UBC(381-456), UBC(457-532), UBC(533-608), UBC(609-684)
  Multiubiquitinated Nek2A = complex of Nek2A:MCC:APC/C complex, 3 ubiquitin
Evidence (PubMed): 11742988
Leads to: step 3

Step 3: Degradation of multiubiquitinated Nek2A
Reaction: Multiubiquitinated Nek2A => MCC:APC/C complex + 3 ubiquitin
Location: cytosol
Nek2A is degraded by the 26S proteasome following ubiquitylation by the E3 ubiquitin ligase APC/C: Cdc20.
Evidence (PubMed): 16648845, 11742988

Genes (26): ANAPC1, ANAPC10, ANAPC11, ANAPC15, ANAPC16, ANAPC2, ANAPC4, ANAPC5, ANAPC7, BUB1B, BUB3, CDC16, CDC20, CDC23, CDC26, CDC27, MAD2L1, NEK2, RPS27A, UBA52, UBB, UBC, UBE2C, UBE2D1, UBE2E1, UBE2S

These steps make up the pathway: APC-Cdc20 mediated degradation of Nek2A
Reactome R-HSA-179409; GO: regulation of exit from mitosis (GO:0007096)

Parent pathway: APC:Cdc20 mediated degradation of cell cycle proteins prior to satisfation of the cell cycle checkpoint

Like Cyclin A, NIMA-related kinase 2A (Nek2A) is
degraded during pro-metaphase in a checkpoint-independent
manner.
Evidence (PubMed): 16648845, 11742988